Recycling of phospholipids

Organism: Cryptosporidium muris RN66
Source: Library of Apicomplexan Metabolic Pathways (LAMP)

Sources and fates of metabolites:
- substrate Phosphatidylcholine, from Phosphatidylcholine metabolism, Host
- product Choline phosphate, used in Phosphatidylcholine metabolism
- substrate Phosphatidylethanolamine, from Phosphatidylethanolamine and phosphatidylserine metabolism, Host
- product O-Phosphoethanolamine, used in Phosphatidylethanolamine and phosphatidylserine metabolism

Enzymes:
- Glycerol-3-phosphate O-acyltransferase; EC Number: 2.3.1.15; Gene id: CMU_008720
- Diacylglycerol O-acyltransferase; EC Number: 2.3.1.20; Gene id: CMU_009280
- Diacylglycerol O-acyltransferase; EC Number: 2.3.1.20; Gene id: CMU_027950
- 1-acylGlycerol-3-phosphate O-acyltransferase; EC Number: 2.3.1.51; Gene id: CMU_025330
- Diacylglycerol kinase; EC Number: 2.7.1.107; Gene id: CMU_000790
- Diacylglycerol kinase; EC Number: 2.7.1.107; Gene id: CMU_002110
- Phospholipase A1; EC Number: 3.1.1.32; Gene id: CMU_009050
- Phospholipase A2; EC Number: 3.1.1.4; Gene id: CMU_034720
- Phospholipase A2; EC Number: 3.1.1.4; 3.1.1.3; Gene id: CMU_002900
- Lysophospholipase; EC Number: 3.1.1.5; Gene id: CMU_020670
- Phosphatidate phosphatase; EC Number: 3.1.3.4; Gene id: CMU_000100
- Phospholipase C; EC Number: 3.1.4.3; Gene id: CMU_017610
- Glycerophosphodiester phosphodiesterase; EC Number: 3.1.4.46; Gene id: CMU_041430
- Acyl-CoA synthetase; EC Number: 6.2.1.3; Gene id: CMU_015960
- Acyl-CoA synthetase; EC Number: 6.2.1.3; Gene id: CMU_018550
- Acyl-CoA synthetase; EC Number: 6.2.1.3; Gene id: CMU_038070
